Pathway: carnitine metabolism
Organism: Burkholderia mallei (strain ATCC 23344)

Class: Amine and polyamine metabolism

Member: L-carnitine dehydrogenase, gene BMAA0492, UniProt Q62DG4, EC 1.1.1.108
  carnitine + NAD(+) = 3-dehydrocarnitine + NADH + H(+) [RHEA:19265]
  Location: Cytoplasm
  Function: Catalyzes the NAD(+)-dependent oxidation of L-carnitine to 3-dehydrocarnitine.
  Evidence for the pathway: by sequence model
